Reaction: Mg-13(1)-oxoprotoporphyrin 13-monomethyl ester + 2 H(+) + O2 + NADPH = NADP(+) + 2,4-divinyl protochlorophyllide a + 2 H2O
Mass and charge balanced.
Compounds:
- Mg-13(1)-oxoprotoporphyrin 13-monomethyl ester (MNXM1352; chebi:60490), C35H31MgN4O5, charge -1, SMILES C=CC1=C(C)C2=CC3=[N+]4C(=CC5=C(C(=O)CC(=O)OC)C(C)=C6C=C7C(C=C)=C(C)C8=[N+]7[Mg-2]4(N2C1=C8)N65)C(CCC(=O)[O-])=C3C
- H(+) (MNXM1; mnx:PROTON), H, charge 1, SMILES [H+]
- O2 (MNXM735438; chebi:15379), O2, charge 0, SMILES O=O
- NADPH (MNXM738702; chebi:57783), C21H26N7O17P3, charge -4, SMILES NC(=O)C1=CN([C@@H]2O[C@H](COP(=O)([O-])OP(=O)([O-])OC[C@H]3O[C@@H](N4C=NC5=C4N=CN=C5N)[C@H](OP(=O)([O-])[O-])[C@@H]3O)[C@@H](O)[C@H]2O)C=CC1
- NADP(+) (MNXM5; chebi:58349), C21H25N7O17P3, charge -3, SMILES NC(=O)C1=CC=C[N+]([C@@H]2O[C@H](COP(=O)([O-])OP(=O)([O-])OC[C@H]3O[C@@H](N4C=NC5=C4N=CN=C5N)[C@H](OP(=O)([O-])[O-])[C@@H]3O)[C@@H](O)[C@H]2O)=C1
- 2,4-divinyl protochlorophyllide a (MNXM741306; chebi:30619), C35H30MgN4O5, charge 0, SMILES C=CC1=C(C)C2=CC3=[N+]4C(=C5C6=C(C(=O)[C@@H]5C(=O)OC)C(C)=C5C=C7C(C=C)=C(C)C8=[N+]7[Mg-2]4(N2C1=C8)N56)C(CCC(=O)O)=C3C
- H2O (WATER; mnx:WATER), H2O, charge 0, SMILES [H]O[H]

The same reaction in each source database:
- KEGG: 13(1)-Oxo-magnesium-protoporphyrin IX 13-monomethyl ester + NADPH + H+ + Oxygen <=> Divinylprotochlorophyllide + NADP+ + 2 H2O

Names: magnesium-protoporphyrin-IX 13-monomethyl ester,NADPH:oxygen oxidoreductase (hydroxylating); magnesium-protoporphyrin IX monomethyl ester (oxidative) cyclase
EC numbers: 1.14.13.81 (magnesium-protoporphyrin IX monomethyl ester (oxidative) cyclase)
Source identifiers: KEGG R06267
MetaNetX MNXR145689
